EC 7.2.4.4: biotin-dependent malonate decarboxylase (BRENDA)

Hilbi, H.; Hermann, R.; Dimroth, P. The malonate decarboxylase enzyme system of Malonomonas rubra: evidence for the cytoplasmic location of the biotin-containing component (1993), Arch. Microbiol., 160, 126-131.
Organisms: Malonomonas rubra, Propionigenium modestum
Cofactors: biotin (enzyme complex contains a single biotinyl protein of 120000 Dalton in the cell membrane) [Propionigenium modestum]; biotin (enzyme complex contains a single biotinyl protein of 120000 Dalton in the cytoplasm) [Malonomonas rubra]
Inhibitors (-): Avidin (inhibition can be partially reversed with an excess of biotin) [Malonomonas rubra]
Localisation: cytoplasm (enzyme system involving cytoplasmic and membrane components) [Propionigenium modestum, Malonomonas rubra]; membrane (enzyme system involving cytoplasmic and membrane components) [Propionigenium modestum, Malonomonas rubra]
Purification: isolation of the biotinyl protein from the complex in catalytically inactive form in presence of detergent [Malonomonas rubra]
Renaturation: inhibition of malonate decarboxylase complex by avidin can be partially reversed with an excess of biotin [Malonomonas rubra]

Hilbi, H.; Dimroth, P. Purification and characterization of a cytoplasmic enzyme component of the Na+-activated malonate decarboxylase system of Malonomonas rubra: acetyl-S-acyl carrier protein: malonate acyl carrier protein-SH transferase (1994), Arch. Microbiol., 162, 48-56.
Organisms: Malonomonas rubra
Natural substrates and products: subunit acetyl-S-acyl carrier protein: malonate acyl carrier protein-SH transferase catalyzes the transfer of acyl carrier protein from acetyl acyl carrier protein and malonate to yield malonyl acyl carrier protein and acetate. Malonate is thus activated on the enzyme by exchange for the catalytically important enzyme-bound acetyl thioester residues
Substrates and products: malonate + H+ -> acetate + CO2
Specific activity: 42 µmol/min/mg (pH 6.0)
Subunits: x * 67000, SDS-PAGE, subunit acetyl-S-acyl carrier protein: malonate acyl carrier protein-SH transferase
Molecular weight: 67000 Da (x * 67000, SDS-PAGE, subunit acetyl-S-acyl carrier protein: malonate acyl carrier protein-SH transferase)
Purification: purification of subunit acetyl-S-acyl carrier protein: malonate acyl carrier protein-SH transferase and of whole enzyme complex
Names used: Na+-activated malonate decarboxylase

Berg, M.; Dimroth, P. The biotin protein MadF of the malonate decarboxylase from Malonomonas rubra (1998), Arch. Microbiol., 170, 464-468.
Organisms: Malonomonas rubra
Cloning: expression of subunit biotinyl protein MadF and biotin ligase birA in Escherichia coli
Purification: recombinant subunit biotinyl protein MadF. Despite coexpression of biotin ligase birA, MadF is poorly biotinylated
Names used: Na+ pumping malonate decarboxylase

Berg, M.; Hilbi, H.; Dimroth, P. The acyl carrier protein of malonate decarboxylase of Malonomonas rubra contains 2-(5"-phosphoribosyl)-3-dephosphocoenzyme A as a prosthetic group (1996), Biochemistry, 35, 4689-4696.
Organisms: Malonomonas rubra
Cofactors: the acyl carrier protein subunit contains 2-(5"-phosphoribosyl)-3-dephosphocoenzyme A as a prosthetic group
Inhibitors (-): iodoacetate (specific reaction with subunit acyl carrier protein)
Localisation: cytoplasm (subunit acyl-carrier protein)
Subunits: x * 14000, SDS-PAGE of subunit acyl carrier protein
Molecular weight: 14000 Da (x * 14000, SDS-PAGE of subunit acyl carrier protein)

Hilbi, H.; Dehning, I.; Schink, B.; Dimroth, P. Malonate decarboxylase of Malonomonas rubra, a novel type of biotin-containing acetyl enzyme (1992), Eur. J. Biochem., 207, 117-123.
Organisms: Malonomonas rubra
Reaction and mechanism: malonate + H+ + Na+[side 1] = acetate + CO2 + Na+[side 2] (reaction does not involve intermediate formation of malonyl-CoA but proceeds directly with free malonate. Catalytic mechanism involves exchange of the enzyme-bound acetyl residues by malonyl residues and subsequent decarboxylation releasing CO2 and regenerating the acetyl-enzyme. Biotin is involved in catalysis)
Substrates and products: malonate + H+ -> acetate + CO2
Inhibitors (-): hydroxylamine (complete inhibition); thiocyanate (complete inhibition)
Specific activity: 2.67 µmol/min/mg (pH 7.5, 30°C)
Renaturation: enzyme inhibited by thiocyanate or hydroxylamine, 50-65% of the original decarboxylase activity is restored by incubation of the extract with ATP in the presence of acetate, and the extent of reactivation increases after incubation with dithioerythritol. Reactivation is also obtained by chemical acetylation with acetic anhydride

Berg, M.; Hilbi, H.; Dimroth, P. Sequence of a gene cluster from Malonomonas rubra encoding components of the malonate decarboxylase Na+ pump and evidence for their function (1997), Eur. J. Biochem., 245, 103-115.
Organisms: Malonomonas rubra
Protein: the genes encoding components of the malonate decarboxylase enzyme system are located within a gene cluster of about 11 kb comprizing 14 genes that have been termed madYZGBAECDHKFLMN. MadA represents the acyl-carrier-protein-transferase component, MadB is the integral membrane-bound carboxybiotin protein decarboxylase, MadC and MadD are the two subunits of the carboxyltransferase, MadE is the acyl carrier protein and MadF is the biotin protein
Subunits: the genes encoding components of the malonate decarboxylase enzyme system are located within a gene cluster of about 11 kb comprizing 14 genes that have been termed madYZGBAECDHKFLMN. MadA represents the acyl-carrier-protein-transferase component, MadB is the integral membrane-bound carboxybiotin protein decarboxylase, MadC and MadD are the two subunits of the carboxyltransferase, MadE is the acyl carrier protein and MadF is the biotin protein

Micklefield, J.; Harris, K.J.; Groeger, S.; Mocek, U.; Hilbi, H.; Dimroth, P.; Floss, H.G. Stereochemical course of malonate decarboxylation in Malonomonas rubra (1995), J. Am. Chem. Soc., 117, 1153-1154.
Organisms: Malonomonas rubra
Reaction and mechanism: malonate + H+ + Na+[side 1] = acetate + CO2 + Na+[side 2] reaction takes place with retention of configuration